# 3beta,13-Dihydroxy-16-(hydroxymethylene)-13,17-seco-5alpha-androstan-17-oic acid, delta-lactone
KEGG compound C15159

Properties:
  Formula: C20H30O4
  Exact mass: 334.2144
  Mol weight: 334.4498

Cross-references:
  PubChem: 17396156
  ChEBI: 79677
  NIKKAJI: J2.793.193F
